DTTP biosynthesis in Christiangramia forsetii (strain DSM 17595 / CGMCC 1.15422 / KT0803) (Gramella forsetii)

Class: Pyrimidine metabolism

Member: Thymidylate synthase, gene thyA (GFO_0288), UniProt A0LY29, EC 2.1.1.45
  dUMP + (6R)-5,10-methylene-5,6,7,8-tetrahydrofolate = 7,8-dihydrofolate + dTMP [RHEA:12104]
  Location: Cytoplasm
  Function: Catalyzes the reductive methylation of 2'-deoxyuridine-5'-monophosphate (dUMP) to 2'-deoxythymidine-5'-monophosphate (dTMP) while utilizing 5,10-methylenetetrahydrofolate (mTHF) as the methyl donor and reductant in the reaction, yielding dihydrofolate (DHF) as a by-product. This enzymatic reaction provides an intracellular de novo source of dTMP, an essential precursor for DNA biosynthesis.
  Evidence for the pathway: by sequence model
